arsonoacetate degradation (MetaCyc pathway; reactions matched in BKMS-react)

- arsenate reductase (glutathione/glutaredoxin) (EC 1.20.4.1) [Escherichia coli K-12 yfjU, arsC; Arabidopsis thaliana CDC25, HAC1]; arsenate reductase (donor) (EC 1.20.99.1): arsenite + acceptor + H2O = arsenate + reduced acceptor
   note: natural substrates, generic
   ids: KEGG R05752; MetaCyc 1.20.99.1-RXN; BRENDA BR47620
- no enzyme assigned: arsonoacetate + reduced two electron carrier + H+ = arsenous acid + acetate + oxidized electron carrier
   note: natural substrates, generic
   ids: MetaCyc R425-RXN
Gene names in square brackets are Swiss-Prot proteins with that EC number.